Reactions and enzymes of one metabolic pathway (part 2 of 2)
57. UDP-N-acetyl-alpha-D-glucosamine + [(1->4)-N-acetyl-beta-D-glucosaminyl]n = UDP + [(1->4)-N-acetyl-beta-D-glucosaminyl]n+1
   enzyme: chitin synthase (EC 2.4.1.16) [Saccharomyces cerevisiae S288C CHS1, CHS2, CHS3]
   note: natural substrates
   ids: KEGG R02335,R06028; MetaCyc CHITIN-SYNTHASE-RXN; BRENDA BR44165
58. UDP-D-xylose + [(1->4)-beta-D-xylan]n = UDP + [(1->4)-beta-D-xylan]n+1
   enzyme: 1,4-beta-D-xylan synthase (EC 2.4.2.24) [Arabidopsis thaliana IRX14, IRX9]
   note: natural substrates
   ids: KEGG R03928,R06083; BRENDA BR44273
59. ATP + D-glucuronate = ADP + 1-phospho-alpha-D-glucuronate
   enzyme: glucuronokinase (EC 2.7.1.43) [Arabidopsis thaliana GLCAK1, GLCAK2]
   note: natural substrates
   ids: KEGG R01476; MetaCyc GLUCURONOKINASE-RXN; BRENDA BR47426,BS353974
60. UDP-galactose + NAD+ + H2O = UDP-galacturonate + NADH
   enzyme:  (EC 1.1.1); UDP-glucose 6-dehydrogenase (EC 1.1.1.22) [Homo sapiens UGDH; Mus musculus Ugdh; Escherichia coli K-12 ugd; Arabidopsis thaliana UGD1, UGD2, UGD3, UGD4; Bacillus subtilis subsp. subtilis str. 168 tuaD, ytcA, ywqF]
   note: UDP-D-galactose dehydrogenase, plant; natural substrates
   ids: KEGG R00501; BRENDA BS398487
61. N-acetylneuraminic acid 9-phosphate + H2O = N-acetylneuraminic acid + phosphate
   enzyme: 3-deoxy-D-glycero-D-galacto-nonulopyranosonate 9-phosphatase (EC 3.1.3.103); N-acylneuraminate-9-phosphatase (EC 3.1.3.29) [Homo sapiens NANP; Mus musculus Nanp]
   note: natural substrates
   ids: KEGG R01805; SABIO-RK 1891; BRENDA BS437718
62. UDP-N-acetyl-D-galactosamine + 2 NAD+ + H2O <=> UDP-N-acetyl-D-galactosaminuronic acid + 2 NADH + 2 H+
   enzyme:  (EC 1.1.1); UDP-N-acetylglucosamine 6-dehydrogenase (EC 1.1.1.136)
   note: UDP-N-acetyl-D-galactosamine dehydrogenase,WbpO; natural substrates
   ids: KEGG R06894; MetaCyc RXN-14756_WOP
63. UDP-N-acetyl-2-amino-2-deoxy-D-glucuronate <=> UDP-N-acetyl-D-galactosaminuronic acid
   enzyme:  (EC 5.1.3)
   note: natural substrates
   ids: KEGG R08706; MetaCyc RXN-16259
64. beta-1,4-Poly-N-acetyl-D-glucosamine(n+1) + H2O <=> N-Acetyl-D-glucosamine + beta-1,4-Poly-N-acetyl-D-glucosamine(n)
   enzyme: chitinase (EC 3.2.1.14) [Homo sapiens CHIA, CHIT1; Mus musculus Chia, Chit1; Saccharomyces cerevisiae S288C CTS2, CTS1, CRH1, UTR2; Escherichia coli K-12 chiA; Arabidopsis thaliana At2g43580, At2g43590, EP3, At2g43610, At2g43620, CHIB1, CHI-B, ChiC, CHI]; beta-N-acetylhexosaminidase (EC 3.2.1.52) [Homo sapiens HEXA, HEXB, HEXD; Mus musculus Chil3, Hexa, Hexb, Hexd; Escherichia coli K-12 nagZ; Arabidopsis thaliana HEXO1, HEXO2, HEXO3; Bacillus subtilis subsp. subtilis str. 168 nagZ]
   note: natural substrates
   ids: KEGG R01206,R06081; MetaCyc RXN-18082
65. Undecaprenyl phosphate alpha-L-Ara4FN + H2O <=> Undecaprenyl phosphate alpha-L-Ara4N + Formate
   enzyme:  (EC 3.5.1); no enzyme assigned
   note: 4-deoxy-4-formamido-L-arabinose-phosphoundecaprenol deformylase; natural substrates
   ids: KEGG R07662; MetaCyc RXN0-5409
66. ATP + alpha-D-Glucose <=> ADP + alpha-D-Glucose 6-phosphate
   enzyme: glucokinase (EC 2.7.1.2) [Saccharomyces cerevisiae S288C EMI2, GLK1; Escherichia coli K-12 glk; Bacillus subtilis subsp. subtilis str. 168 glcK]; hexokinase (EC 2.7.1.1) [Homo sapiens HKDC1, HK1, HK2, HK3, GCK; Mus musculus Hkdc1, Hk1, Hk2, Hk3, Gck; Saccharomyces cerevisiae S288C HXK1, HXK2; Arabidopsis thaliana HXK1, HXK2, HXK3, At3g20040, At1g47840, At4g37840]
   note: natural substrates
   ids: KEGG R01786; SABIO-RK 10
67. Polyphosphate + alpha-D-Glucose <=> Polyphosphate + alpha-D-Glucose 6-phosphate
   enzyme: polyphosphate-glucose phosphotransferase (EC 2.7.1.63)
   note: natural substrates
   ids: KEGG R02189
68. Protein N(pi)-phospho-L-histidine + D-Glucose <=> Protein histidine + alpha-D-Glucose 6-phosphate
   enzyme: protein-Npi-phosphohistidine-D-glucose phosphotransferase (EC 2.7.1.199) [Escherichia coli K-12 ptsG; Bacillus subtilis subsp. subtilis str. 168 ptsG]
   note: natural substrates
   ids: KEGG R02738; SABIO-RK 12
69. Protein N(pi)-phospho-L-histidine + D-Glucosamine <=> Protein histidine + D-Glucosamine 6-phosphate
   enzyme:  (EC 2.7.1)
   note: natural substrates
   ids: KEGG R02631
70. Protein N(pi)-phospho-L-histidine + N-Acetyl-D-glucosamine <=> Protein histidine + N-Acetyl-D-glucosamine 6-phosphate
   enzyme: protein-Npi-phosphohistidine-N-acetyl-D-glucosamine phosphotransferase (EC 2.7.1.193) [Escherichia coli K-12 nagE; Bacillus subtilis subsp. subtilis str. 168 nagP]
   note: natural substrates
   ids: KEGG R05199
71. N-Acetylmuramate + Protein N(pi)-phospho-L-histidine <=> N-Acetylmuramic acid 6-phosphate + Protein histidine
   enzyme: protein-Npi-phosphohistidine-N-acetylmuramate phosphotransferase (EC 2.7.1.192) [Escherichia coli K-12 murP]
   note: natural substrates
   ids: KEGG R08559
72. D-Xylose + 1,4-beta-D-Xylan <=> 1,4-beta-D-Xylan + H2O
   enzyme: xylan 1,4-beta-xylosidase (EC 3.2.1.37) [Escherichia coli K-12 yagH; Arabidopsis thaliana BXL4; Bacillus subtilis subsp. subtilis str. 168 xynB]
   note: natural substrates
   ids: KEGG R01433
73. N-Acetylneuraminate + 2 Ferrocytochrome b5 + Oxygen + 2 H+ <=> N-Glycoloyl-neuraminate + 2 Ferricytochrome b5 + H2O
   enzyme: CMP-N-acetylneuraminate monooxygenase (EC 1.14.18.2) [Mus musculus Cmah]
   note: natural substrates, protein
   ids: KEGG R01803
74. UDP-L-arabinofuranose + Arabinan <=> Arabinan + UDP
   enzyme: no enzyme assigned
   note: natural substrates
   ids: KEGG R03078
75. UDP-N-acetylmuramate + NAD+ <=> UDP-N-acetyl-3-(1-carboxyvinyl)-D-glucosamine + NADH + H+
   enzyme: UDP-N-acetylmuramate dehydrogenase (EC 1.3.1.98) [Escherichia coli K-12 murB; Bacillus subtilis subsp. subtilis str. 168 murB]
   note: NADP+ (see R03192); natural substrates
   ids: KEGG R03191
76. n UDP-D-galacturonate <=> n UDP + Pectin
   enzyme: polygalacturonate 4-alpha-galacturonosyltransferase (EC 2.4.1.43) [Arabidopsis thaliana GAUT1, GAUT11]
   note: natural substrates
   ids: KEGG R05191
77. UDP-4-dehydro-6-deoxy-D-glucose <=> UDP-4-keto-rhamnose
   enzyme:  (EC 1.1.1);  (EC 5.1.3)
   note: the first step of two-step reaction (ec 1.1.1.-, see R03879, R08704+R08705)   subsequently R08705 (ec 1.1.1.-); natural substrates
   ids: KEGG R08704
78. UDP-D-galacturonate = UDP-L-arabinose + CO2
   enzyme: UDP-galacturonate decarboxylase (EC 4.1.1.67)
   note: natural substrates
   ids: KEGG R02636; MetaCyc UDP-GALACTURONATE-DECARBOXYLASE-RXN; BRENDA BR328
79. D-glucosamine 6-phosphate + H2O = D-fructose 6-phosphate + NH3
   enzyme: glucosamine-6-phosphate deaminase (EC 3.5.99.6) [Homo sapiens GNPDA1, GNPDA2; Mus musculus Gnpda1, Gnpda2; Escherichia coli K-12 nagB; Bacillus subtilis subsp. subtilis str. 168 gamA, nagB]
   note: natural substrates
   ids: KEGG R00765; MetaCyc GLUCOSAMINE-6-P-DEAMIN-RXN; SABIO-RK 34; BRENDA BS363214
80. N-acetyl-alpha-D-glucosamine 1-phosphate = N-acetyl-D-glucosamine 6-phosphate
   enzyme: phosphoglucomutase (alpha-D-glucose-1,6-bisphosphate-dependent) (EC 5.4.2.2) [Homo sapiens PGM1, PGM2; Mus musculus Pgm1, Pgm2; Saccharomyces cerevisiae S288C PGM1, PGM2; Escherichia coli K-12 pgm; Arabidopsis thaliana At1g23190, At1g70730, PGMP; Bacillus subtilis subsp. subtilis str. 168 pgcA]; phosphoacetylglucosamine mutase (EC 5.4.2.3) [Homo sapiens PGM3; Mus musculus Pgm3; Saccharomyces cerevisiae S288C PCM1; Arabidopsis thaliana DRT101]; phosphomannomutase (EC 5.4.2.8) [Homo sapiens PMM1, PMM2; Mus musculus Pmm1, Pmm2; Saccharomyces cerevisiae S288C SEC53; Escherichia coli K-12 manB; Arabidopsis thaliana PMM]
   note: intermediate (see [CPD:C04461]); natural substrates
   ids: KEGG R08193; MetaCyc PHOSACETYLGLUCOSAMINEMUT-RXN; SABIO-RK 11321; BRENDA BR19
81. D-Mannose 6-phosphate = D-fructose 6-phosphate
   enzyme: mannose-6-phosphate isomerase (EC 5.3.1.8) [Homo sapiens MPI; Mus musculus Mpi; Saccharomyces cerevisiae S288C PMI40; Escherichia coli K-12 manA; Arabidopsis thaliana PMI1, PMI2; Bacillus subtilis subsp. subtilis str. 168 manA, gmuF, yvyI]; glucose-6-phosphate isomerase (EC 5.3.1.9) [Homo sapiens GPI; Mus musculus Gpi; Saccharomyces cerevisiae S288C PGI1; Escherichia coli K-12 pgi; Arabidopsis thaliana PGI1, PGIC; Bacillus subtilis subsp. subtilis str. 168 pgi]
   note: natural substrates
   ids: KEGG R00772,R01819; MetaCyc MANNPISOM-RXN; SABIO-RK 1124; BRENDA BR239
82. N-acetyl-D-glucosamine + H2O = D-glucosamine + acetate
   enzyme: N-acetyl-1-D-myo-inositol-2-amino-2-deoxy-alpha-D-glucopyranoside deacetylase (EC 3.5.1.103); N-acetylglucosamine-6-phosphate deacetylase (EC 3.5.1.25) [Homo sapiens AMDHD2; Mus musculus Amdhd2; Escherichia coli K-12 nagA; Bacillus subtilis subsp. subtilis str. 168 nagA]; N-acetylglucosamine deacetylase (EC 3.5.1.33); no enzyme assigned
   note: natural substrates
   ids: KEGG R01200; MetaCyc N-ACETYLGLUCOSAMINE-DEACETYLASE-RXN; SABIO-RK 11090,1434; BRENDA BR26101
83. ATP + N-acetyl-D-glucosamine = ADP + N-acetyl-D-glucosamine 6-phosphate
   enzyme: glucokinase (EC 2.7.1.2) [Saccharomyces cerevisiae S288C EMI2, GLK1; Escherichia coli K-12 glk; Bacillus subtilis subsp. subtilis str. 168 glcK]; N-acetylglucosamine kinase (EC 2.7.1.59) [Homo sapiens NAGK; Mus musculus Nagk; Saccharomyces cerevisiae S288C NGK1; Escherichia coli K-12 nagK]; hexokinase (EC 2.7.1.1) [Homo sapiens HKDC1, HK1, HK2, HK3, GCK; Mus musculus Hkdc1, Hk1, Hk2, Hk3, Gck; Saccharomyces cerevisiae S288C HXK1, HXK2; Arabidopsis thaliana HXK1, HXK2, HXK3, At3g20040, At1g47840, At4g37840]
   note: natural substrates
   ids: KEGG R01201; MetaCyc N-ACETYLGLUCOSAMINE-KINASE-RXN; SABIO-RK 1435; BRENDA BR47789
84. ATP + N-acetyl-D-glucosamine = ADP + N-acetyl-alpha-D-glucosamine 1-phosphate
   enzyme:  (EC 2.7.1); N-acetylhexosamine 1-kinase (EC 2.7.1.162); N-acetylmuramate 1-kinase (EC 2.7.1.221)
   note: natural substrates
   ids: KEGG R08968; MetaCyc RXN-18662; BRENDA BS408640
85. N-acetyl-D-glucosamine 6-phosphate + H2O = D-glucosamine 6-phosphate + acetate
   enzyme: N-acetylglucosamine-6-phosphate deacetylase (EC 3.5.1.25) [Homo sapiens AMDHD2; Mus musculus Amdhd2; Escherichia coli K-12 nagA; Bacillus subtilis subsp. subtilis str. 168 nagA]
   note: natural substrates
   ids: KEGG R02059; MetaCyc NAG6PDEACET-RXN; SABIO-RK 2076; BRENDA BR26100
86. N-acetyl-D-glucosamine 6-phosphate = N-acetyl-D-mannosamine 6-phosphate
   enzyme: N-acylglucosamine-6-phosphate 2-epimerase (EC 5.1.3.9) [Escherichia coli K-12 nanE]
   note: natural substrates
   ids: KEGG R02087; MetaCyc NANE-RXN; BRENDA BS368626
87. UDP-alpha-D-glucose = UDP-alpha-D-galactose
   enzyme: UDP-glucosamine 4-epimerase (EC 5.1.3.16); UDP-glucose 4-epimerase (EC 5.1.3.2) [Homo sapiens GALE; Mus musculus Gale; Saccharomyces cerevisiae S288C GAL10; Escherichia coli K-12 galE; Arabidopsis thaliana UGE1, UGE2, UGE3, UGE4, UGE5; Bacillus subtilis subsp. subtilis str. 168 galE]; UDP-N-acetylglucosamine 4-epimerase (EC 5.1.3.7) [Homo sapiens GALE; Mus musculus Gale; Bacillus subtilis subsp. subtilis str. 168 galE]
   note: natural substrates
   ids: KEGG R00291; MetaCyc UDPGLUCEPIM-RXN; SABIO-RK 70,8974; BRENDA BR195
88. UDP-alpha-D-glucose + 2 NAD+ + H2O = UDP-alpha-D-glucuronate + 2 NADH + 2 H+
   enzyme: UDP-glucose 6-dehydrogenase (EC 1.1.1.22) [Homo sapiens UGDH; Mus musculus Ugdh; Escherichia coli K-12 ugd; Arabidopsis thaliana UGD1, UGD2, UGD3, UGD4; Bacillus subtilis subsp. subtilis str. 168 tuaD, ytcA, ywqF]
   note: natural substrates
   ids: KEGG R00286; MetaCyc UGD-RXN; SABIO-RK 784,8582; BRENDA BR29260
89. UDP-alpha-D-glucose = UDP-4-dehydro-6-deoxy-alpha-D-glucose + H2O
   enzyme: dTDP-glucose 4,6-dehydratase (EC 4.2.1.46) [Escherichia coli K-12 rfbB, rffG; Bacillus subtilis subsp. subtilis str. 168 rfbB]; UDP-glucose 4,6-dehydratase (EC 4.2.1.76) [Homo sapiens TGDS; Mus musculus Tgds; Arabidopsis thaliana RHM1, RHM2, RHM3]
   note: natural substrates
   ids: KEGG R00293; MetaCyc UDP-GLUCOSE-46-DEHYDRATASE-RXN; BRENDA BR453
90. UDP-alpha-D-glucose + alpha-D-galactose 1-phosphate = alpha-D-glucose 1-phosphate + UDP-alpha-D-galactose
   enzyme: UDP-glucose-hexose-1-phosphate uridylyltransferase (EC 2.7.7.12) [Homo sapiens GALT; Mus musculus Galt; Saccharomyces cerevisiae S288C GAL7; Escherichia coli K-12 galT; Bacillus subtilis subsp. subtilis str. 168 galT]
   note: natural substrates
   ids: KEGG R00955; MetaCyc GALACTURIDYLYLTRANS-RXN; SABIO-RK 1268,8526; BRENDA BR47861,BS410564
91. CDP-4-dehydro-3,6-dideoxy-D-glucose epimer + NADPH + H+ <=> CDP-ascarylose + NADP+
   enzyme:  (EC 1.1.1);  (EC 1.1.1.M47)
   note: NADH (see R08709); natural substrates
   ids: KEGG R08710; MetaCyc RXN-9161
92. CDP-4-dehydro-3,6-dideoxy-D-glucose epimer + NADH + H+ <=> CDP-ascarylose + NAD+
   enzyme:  (EC 1.1.1);  (EC 1.1.1.M47)
   note: NADPH (see R08710); natural substrates
   ids: KEGG R08709; MetaCyc RXN-9161_WOP
93. NADH + 2 ferricytochrome b5 = NAD+ + H+ + 2 ferrocytochrome b5
   enzyme: cytochrome-b5 reductase (EC 1.6.2.2) [Homo sapiens CYB5R1, CYB5R2, CYB5R3, CYB5R4, CYB5RL; Mus musculus Cyb5r1, Cyb5r2, Cyb5r3, Cyb5r4, Cyb5rl; Saccharomyces cerevisiae S288C MCR1, CBR1, PGA3; Arabidopsis thaliana CBR1, CBR2]; leghemoglobin reductase (EC 1.6.2.6); monodehydroascorbate reductase (NADH) (EC 1.6.5.4) [Arabidopsis thaliana MDAR1, MDAR2, MDAR3, MDAR4, MDAR5]; dihydrolipoyl dehydrogenase (EC 1.8.1.4) [Homo sapiens DLD; Mus musculus Dld; Saccharomyces cerevisiae S288C LPD1; Escherichia coli K-12 lpdA; Arabidopsis thaliana LPD1, LPD2; Bacillus subtilis subsp. subtilis str. 168 pdhD, bfmBC, acoL]
   note: natural substrates
   ids: KEGG R00100; MetaCyc CYTOCHROME-B5-REDUCTASE-RXN; SABIO-RK 681; BRENDA BR36979
94. GTP + beta-L-fucose 1-phosphate = diphosphate + GDP-L-fucose
   enzyme: fucose-1-phosphate guanylyltransferase (EC 2.7.7.30) [Homo sapiens FPGT; Mus musculus Fpgt; Arabidopsis thaliana FKGP]
   note: natural substrates
   ids: KEGG R01951; MetaCyc 2.7.7.30-RXN; SABIO-RK 2000; BRENDA BR48079
95. UDP-N-acetyl-alpha-D-glucosamine = UDP-N-acetyl-alpha-D-mannosamine
   enzyme: UDP-N-acetylglucosamine 2-epimerase (non-hydrolysing) (EC 5.1.3.14) [Escherichia coli K-12 wecB; Bacillus subtilis subsp. subtilis str. 168 mnaA]
   note: possibly intermediate (2-acetamido-D-glucal); natural substrates
   ids: KEGG R00420; MetaCyc UDPGLCNACEPIM-RXN; SABIO-RK 875; BRENDA BR189
96. UDP-N-acetyl-alpha-D-glucosamine = UDP-N-acetyl-alpha-D-galactosamine
   enzyme: UDP-glucose 4-epimerase (EC 5.1.3.2) [Homo sapiens GALE; Mus musculus Gale; Saccharomyces cerevisiae S288C GAL10; Escherichia coli K-12 galE; Arabidopsis thaliana UGE1, UGE2, UGE3, UGE4, UGE5; Bacillus subtilis subsp. subtilis str. 168 galE]; UDP-N-acetylglucosamine 4-epimerase (EC 5.1.3.7) [Homo sapiens GALE; Mus musculus Gale; Bacillus subtilis subsp. subtilis str. 168 galE]
   note: natural substrates
   ids: KEGG R00418; MetaCyc UDP-N-ACETYLGLUCOSAMINE-4-EPIMERASE-RXN; SABIO-RK 873,9890; BRENDA BR201
97. UDP-N-acetyl-alpha-D-glucosamine + 2 NAD+ + H2O = UDP-2-acetamido-2-deoxy-alpha-D-glucuronate + 2 NADH + 2 H+
   enzyme: UDP-N-acetylglucosamine 6-dehydrogenase (EC 1.1.1.136)
   note: natural substrates
   ids: KEGG R00421; MetaCyc 1.1.1.136-RXN; SABIO-RK 876; BRENDA BR29202
98. UDP-N-acetyl-alpha-D-glucosamine + H2O = N-acetyl-D-mannosamine + UDP
   enzyme: UDP-N-acetylglucosamine 2-epimerase (non-hydrolysing) (EC 5.1.3.14) [Escherichia coli K-12 wecB; Bacillus subtilis subsp. subtilis str. 168 mnaA]; UDP-N-acetylglucosamine 2-epimerase (hydrolysing) (EC 3.2.1.183) [Homo sapiens GNE; Mus musculus Gne]
   note: possibly intermediate (2-acetamido-D-glucal); natural substrates
   ids: KEGG R00414; SABIO-RK 869; BRENDA BR50319
99. UDP-alpha-D-glucuronate + NAD+ = UDP-beta-L-threo-pentapyranos-4-ulose + CO2 + NADH + H+
   enzyme: UDP-glucuronic acid dehydrogenase (UDP-4-keto-hexauronic acid decarboxylating) (EC 1.1.1.305) [Escherichia coli K-12 arnA]
   note: natural substrates
   ids: KEGG R07658; MetaCyc RXN0-1861; SABIO-RK 12883; BRENDA BR49154
100. UDP-L-arabinose = UDP-D-xylose
   enzyme: UDP-glucose 4-epimerase (EC 5.1.3.2) [Homo sapiens GALE; Mus musculus Gale; Saccharomyces cerevisiae S288C GAL10; Escherichia coli K-12 galE; Arabidopsis thaliana UGE1, UGE2, UGE3, UGE4, UGE5; Bacillus subtilis subsp. subtilis str. 168 galE]; UDP-arabinose 4-epimerase (EC 5.1.3.5) [Arabidopsis thaliana MUR4, At2g34850, At4g20460, At5g44480, UGE1, UGE3]
   note: natural substrates
   ids: KEGG R01473; MetaCyc UDP-ARABINOSE-4-EPIMERASE-RXN; SABIO-RK 8675; BRENDA BR199
101. CDP-glucose <=> CDP-4-dehydro-6-deoxy-D-glucose + H2O
   enzyme: CDP-glucose 4,6-dehydratase (EC 4.2.1.45)
   note: natural substrates
   ids: KEGG R02426; MetaCyc CDP-GLUCOSE-46-DEHYDRATASE-RXN; BRENDA BR3396
102. N-Acetylneuraminic acid = N-Acetyl-D-mannosamine + pyruvate
   enzyme: N-acetylneuraminate lyase (EC 4.1.3.3) [Homo sapiens NPL; Mus musculus Npl; Escherichia coli K-12 nanA]
   note: natural substrates
   ids: KEGG R01811; SABIO-RK 7666; BRENDA BS18541
103. alpha-D-glucose 6-phosphate = beta-D-fructofuranose 6-phosphate
   enzyme: glucose-6-phosphate isomerase (EC 5.3.1.9) [Homo sapiens GPI; Mus musculus Gpi; Saccharomyces cerevisiae S288C PGI1; Escherichia coli K-12 pgi; Arabidopsis thaliana PGI1, PGIC; Bacillus subtilis subsp. subtilis str. 168 pgi]
   note: reversible; natural substrates
   ids: KEGG R02740; MetaCyc PGLUCISOM-RXN; BRENDA BR240
104. Arabinan + H2O <=> Arabinan + L-Arabinose
   enzyme: non-reducing end alpha-L-arabinofuranosidase (EC 3.2.1.55) [Arabidopsis thaliana ASD1, ASD2, BXL1, BXL3; Bacillus subtilis subsp. subtilis str. 168 abfA, abf2, xynD]
   note: natural substrates
   ids: KEGG R01762
105. UDP-4-keto-rhamnose + NADPH + H+ <=> UDP-L-rhamnose + NADP+
   enzyme:  (EC 1.1.1)
   note: following after R08704 (see R03879, R08704+R08705); natural substrates
   ids: KEGG R08705
106. ATP + D-glucosamine = ADP + D-glucosamine 6-phosphate
   enzyme: glucokinase (EC 2.7.1.2) [Saccharomyces cerevisiae S288C EMI2, GLK1; Escherichia coli K-12 glk; Bacillus subtilis subsp. subtilis str. 168 glcK]; glucosamine kinase (EC 2.7.1.8); hexokinase (EC 2.7.1.1) [Homo sapiens HKDC1, HK1, HK2, HK3, GCK; Mus musculus Hkdc1, Hk1, Hk2, Hk3, Gck; Saccharomyces cerevisiae S288C HXK1, HXK2; Arabidopsis thaliana HXK1, HXK2, HXK3, At3g20040, At1g47840, At4g37840]
   note: natural substrates
   ids: KEGG R01961; MetaCyc GLUCOSAMINE-KINASE-RXN; SABIO-RK 2008; BRENDA BR47805
107. D-Glucosamine + D-Glucosaminide <=> D-Glucosaminide + H2O
   enzyme: exo-1,4-beta-D-glucosaminidase (EC 3.2.1.165)
   note: natural substrates
   ids: KEGG R01966
108. ATP + alpha-D-glucose 1-phosphate = diphosphate + ADP-alpha-D-glucose
   enzyme: glucose-1-phosphate thymidylyltransferase (EC 2.7.7.24) [Escherichia coli K-12 rfbA, rffH; Bacillus subtilis subsp. subtilis str. 168 rmlA]; glucose-1-phosphate adenylyltransferase (EC 2.7.7.27) [Escherichia coli K-12 glgC; Arabidopsis thaliana ADG2, APL2, APL3, At2g21590, APS1; Bacillus subtilis subsp. subtilis str. 168 glgC]; UTP-glucose-1-phosphate uridylyltransferase (EC 2.7.7.9) [Homo sapiens UGP2; Mus musculus Ugp2; Saccharomyces cerevisiae S288C UGP1, YHL012W; Escherichia coli K-12 galF, galU; Arabidopsis thaliana GLCNAC1PUT2, UGP1, UGP2, UGP3; Bacillus subtilis subsp. subtilis str. 168 gtaB, yngB, ytdA]
   note: natural substrates
   ids: KEGG R00948; MetaCyc GLUC1PADENYLTRANS-RXN; SABIO-RK 1262,9396; BRENDA BR47873
109. GTP + alpha-D-glucose 1-phosphate = diphosphate + GDP-glucose
   enzyme: mannose-1-phosphate guanylyltransferase (EC 2.7.7.13) [Homo sapiens GMPPB; Mus musculus Gmppb; Saccharomyces cerevisiae S288C PSA1; Escherichia coli K-12 manC; Arabidopsis thaliana CYT1, At3g55590, At4g30570]; glucose-1-phosphate thymidylyltransferase (EC 2.7.7.24) [Escherichia coli K-12 rfbA, rffH; Bacillus subtilis subsp. subtilis str. 168 rmlA]; nucleoside-triphosphate-aldose-1-phosphate nucleotidyltransferase (EC 2.7.7.28); fucose-1-phosphate guanylyltransferase (EC 2.7.7.30) [Homo sapiens FPGT; Mus musculus Fpgt; Arabidopsis thaliana FKGP]; glucose-1-phosphate guanylyltransferase (EC 2.7.7.34); D-glycero-alpha-D-manno-heptose 1-phosphate guanylyltransferase (EC 2.7.7.71); UTP-glucose-1-phosphate uridylyltransferase (EC 2.7.7.9) [Homo sapiens UGP2; Mus musculus Ugp2; Saccharomyces cerevisiae S288C UGP1, YHL012W; Escherichia coli K-12 galF, galU; Arabidopsis thaliana GLCNAC1PUT2, UGP1, UGP2, UGP3; Bacillus subtilis subsp. subtilis str. 168 gtaB, yngB, ytdA]
   note: natural substrates
   ids: KEGG R00954; MetaCyc 2.7.7.34-RXN; SABIO-RK 1267; BRENDA BR47880,BS358355
110. alpha-D-glucose 1-phosphate = alpha-D-glucose 6-phosphate
   enzyme: phosphoglucosamine mutase (EC 5.4.2.10) [Escherichia coli K-12 glmM; Bacillus subtilis subsp. subtilis str. 168 glmM]; phosphoglucomutase (alpha-D-glucose-1,6-bisphosphate-dependent) (EC 5.4.2.2) [Homo sapiens PGM1, PGM2; Mus musculus Pgm1, Pgm2; Saccharomyces cerevisiae S288C PGM1, PGM2; Escherichia coli K-12 pgm; Arabidopsis thaliana At1g23190, At1g70730, PGMP; Bacillus subtilis subsp. subtilis str. 168 pgcA]; phosphoacetylglucosamine mutase (EC 5.4.2.3) [Homo sapiens PGM3; Mus musculus Pgm3; Saccharomyces cerevisiae S288C PCM1; Arabidopsis thaliana DRT101]; phosphoglucomutase (glucose-cofactor) (EC 5.4.2.5); beta-Phosphoglucomutase (EC 5.4.2.6) [Escherichia coli K-12 ycjU; Bacillus subtilis subsp. subtilis str. 168 yvdM]; phosphomannomutase (EC 5.4.2.8) [Homo sapiens PMM1, PMM2; Mus musculus Pmm1, Pmm2; Saccharomyces cerevisiae S288C SEC53; Escherichia coli K-12 manB; Arabidopsis thaliana PMM]
   note: natural substrates
   ids: KEGG R00959; SABIO-RK 11,9261; BRENDA BS1161
111. UDP-N-acetyl-alpha-D-mannosamine + 2 NAD+ + H2O = UDP-N-acetyl-alpha-D-mannosaminuronate + 2 NADH + 2 H+
   enzyme: UDP-N-acetyl-D-mannosamine dehydrogenase (EC 1.1.1.336) [Escherichia coli K-12 wecC]
   note: natural substrates
   ids: KEGG R03317; MetaCyc UDPMANNACADEHYDROG-RXN; SABIO-RK 3129; BRENDA BR50229
112. ATP + N-acetyl-D-mannosamine = ADP + N-acetyl-D-mannosamine 6-phosphate
   enzyme: glucokinase (EC 2.7.1.2) [Saccharomyces cerevisiae S288C EMI2, GLK1; Escherichia coli K-12 glk; Bacillus subtilis subsp. subtilis str. 168 glcK]; N-acetylglucosamine kinase (EC 2.7.1.59) [Homo sapiens NAGK; Mus musculus Nagk; Saccharomyces cerevisiae S288C NGK1; Escherichia coli K-12 nagK]; N-acylmannosamine kinase (EC 2.7.1.60) [Homo sapiens GNE, NAGK; Mus musculus Gne, Nagk; Escherichia coli K-12 nanK]
   note: natural substrates
   ids: KEGG R02705; MetaCyc NANK-RXN; SABIO-RK 2597; BRENDA BS357665
113. N-acetyl-D-mannosamine = N-acetyl-D-glucosamine
   enzyme: N-acylglucosamine 2-epimerase (EC 5.1.3.8) [Homo sapiens RENBP; Mus musculus Renbp]
   note: natural substrates
   ids: KEGG R01207; MetaCyc RXN-16006; SABIO-RK 1441; BRENDA BS368625
114. ATP + L-arabinose = ADP + beta-L-arabinose 1-phosphate
   enzyme: L-arabinokinase (EC 2.7.1.46) [Arabidopsis thaliana ARA1]
   note: natural substrates
   ids: KEGG R01754; MetaCyc L-ARABINOKINASE-RXN; BRENDA BR47780
115. chitin + H2O = chitosan + acetate
   enzyme: peptidoglycan-N-acetylglucosamine deacetylase (EC 3.5.1.104); chitin deacetylase (EC 3.5.1.41) [Saccharomyces cerevisiae S288C CDA1, CDA2]
   note: Acetylation is non specific.; natural substrates
   ids: KEGG R02333,R06241; MetaCyc CHITIN-DEACETYLASE-RXN; SABIO-RK 2283; BRENDA BR16071
116. Chitin + H2O <=> Chitobiose + Chitin
   enzyme: chitinase (EC 3.2.1.14) [Homo sapiens CHIA, CHIT1; Mus musculus Chia, Chit1; Saccharomyces cerevisiae S288C CTS2, CTS1, CRH1, UTR2; Escherichia coli K-12 chiA; Arabidopsis thaliana At2g43580, At2g43590, EP3, At2g43610, At2g43620, CHIB1, CHI-B, ChiC, CHI]
   note: natural substrates
   ids: KEGG R02334
117. Chitosan + H2O <=> D-Glucosaminide + Chitosan
   enzyme: chitosanase (EC 3.2.1.132) [Bacillus subtilis subsp. subtilis str. 168 csn]
   note: natural substrates
   ids: KEGG R02833
Gene names in square brackets are Swiss-Prot proteins with that EC number.

Pathway: Amino sugar and nucleotide sugar metabolism (KEGG pathway; reactions matched in BKMS-react)